MNXR120106: reaction in the MetaNetX namespace

Reaction: phaseic acid (MNXM1371948) = 9'-hydroxyabscisic acid (MNXM39479)
Mass and charge balanced.

The same reaction in each source database:
- MetaCyc RXN-16461: 9'-hydroxyabscisate => neophaseate
- ModelSEED rxn45076: 9'-HOABA = neoPA
